TRIM39 (tripartite motif containing 39)
Signalling relations curated in SPIKE. Organism: Homo sapiens.

- Interacts with: UBE2E1 (Y2H) [PMID 19549727]; UBE2D1 (IP) [PMID 16189514]; UBE2D3 (IP) [PMID 16189514]; UBE2D2 (Y2H) [PMID 19549727]; UBE2V1 (Y2H) [PMID 19549727]; UBE2L3 (Y2H) [PMID 19549727]; AHSA1 [PMID 17474147]; MTTP [PMID 17474147]; NCK1 [PMID 17474147]; UBTD1 (IP) [PMID 16189514]; ABL1 [PMID 17474147]; UBE2D4 (IP) [PMID 16189514]; CRK [PMID 17474147]; UBE2E3 (Y2H) [PMID 19549727]; SLK [PMID 17474147]; UBE2L6 (Y2H) [PMID 19549727]; TRIM39 [PMID 16189514]; TRIM39 [PMID 16189514]; TRIM17 (IP) [PMID 16189514]; FYN [PMID 17474147]; PLCD4 (IP) [PMID 16189514]; DCUN1D1 (Y2H) [PMID 16189514, 17145710]; IGKV1-8 (Y2H) [PMID 16189514]; PDLIM5 (IP) [PMID 16189514, 16713569]; GRB2 [PMID 17474147]